MNXR193818: reaction in the MetaNetX namespace

Reaction: monomethylarsino-diglutathione (MNXM1132857) + 2 H2O (WATER) = 2 glutathione (MNXM490899) + methylarsonous acid (MNXM732490)
Mass and charge balanced.

The same reaction in each source database:
- MetaCyc RXN-22323: methylarsonous acid + 2 glutathione => monomethylarsino-diglutathione + 2 H2O
